Protein glycosylation is closely interconnected with glycolysis and other metabolic pathways
Metabolism-driven glycosylation represents therapeutic opportunities in interstitial lung diseases. Katarzyna Drzewicka, et al. Front Immunol. 2024;15(NA). PMC10973144, F2

Protein glycosylation is closely interconnected with glycolysis and other metabolic pathways. Glucose is transported into the cell via the GLUT transporter, here GLUT1, which is known to be active in its glycosylated form (here with polyLacNAc glycans). The initial steps in converting glucose are shared between glycolysis and the hexosamine biosynthetic pathway (HBP). Here, glucose undergoes a two-step conversion: first, it is phosphorylated by hexokinase (HK) to form glucose-6-phosphate, and then, glucose-6-phosphate isomerase (GPI) transforms it into fructose-6-phosphate. The next critical step is catalyzed by glutamine:fructose-6-phosphate aminotransferase 1 (GFAT1), which converts fructose-6-phosphate and glutamine into glucosamine-6-phosphate and glutamate. This conversion is a rate-limiting step in the HBP. Following this, glucosamine-6-phosphate N-acetyltransferase (GNA1) converts glucosamine-6-phosphate into N-acetylglucosamine-6-phosphate, using acetylated-coenzyme-A from fatty acid oxidation (FAO). Phosphoglucomutase 3 (PGM3) then isomerizes this compound into N-acetylglucosamine-1-phosphate. Finally, UDP-N-acetylhexosamine pyrophosphorylase (UAP) synthesizes UDP-GlcNAc and diphosphate from N-acetylglucosamine-1-phosphate and uridine triphosphate (UTP). UDP-GlcNAc, along with other activated monosaccharides derived from UDP-GlcNAc, fructose-6-phosphate, or glucose, is utilized for protein glycosylation in the ER and Golgi by various glycosyltransferases (here ALGs, OST, MGATs, FUTs, STs, GALTs) and glycosidases (α-mannosidases). It is also involved in O-GlcNAcylation of nuclear and cytoplasmic proteins by O-GlcNAc transferase (OGT). O-GlcNAcase (OGA) catalyzes the removal of O-GlcNAc, adding back GlcNAc to the HBP pool for recycling through the salvage pathway. Besides OGA, some glycosidases located in the extracellular matrix contribute to remodeling glycosylated receptors or ECM proteins. Lysosomal glycosidases play an essential role in glycan turnover, as they hydrolyze existing glycans into monosaccharides that can be recycled for glycosylation. Other abbreviations: ALGs, various glycosyltransferases e.g. UDP-N-acetylglucosaminyltransferase (ALG13); MGATs, N-acetyglucosaminyltransferases; FUTs, fucosyltransferases; STs- sialyltransferases; GALTs, galactosyltransferases; OST, oligosaccharyltransferase

Automatic matches of the figure's words to Homo sapiens gene names (unchecked): GPI, PGM3, OGT, OGA, STS
